Pathway figure: NMN promotes hair growth by regulating the paracrine system of cells
Paper: β-Nicotinamide Mononucleotide Promotes Cell Proliferation and Hair Growth by Reducing Oxidative Stress. Chuntao Xu, et al. Molecules. 2024 Feb;29(4). PMC10893548, F7
Possible Homo sapiens genes, matched automatically to the figure's text: CTNNB1, AR, IL1B, ICAM1

Caption: NMN promotes hair growth by regulating the paracrine system of cells. NMN inhibits IL-6 secretion while promoting the upregulation of VEGF and β-catenin gene expression, and simultaneously downregulating the expression of DKK-1 and AR genes. NMN reduces oxidative stress levels by activating antioxidant enzymes, thereby inhibiting the NF-κB p65 inflammatory pathway. The figure was drawn by Figdraw (ID: WYRPAb5f17)
